MIR497HG: innate immunity interactions
Curated in InnateDB. Organism: Homo sapiens.

MIR497HG interacts with MAP2K1 (transcriptional regulation; MIR497HG rna, MAP2K1 rna). enzymatic study, epithelial cell, cervical cancer cell line, PMID 23092882